Reactions recorded in ECMDB (Escherichia coli K-12 MG1655)

2 DG(18:1(9Z)/19:0cycv8c/0:0) + Cytidine triphosphate + Hydrogen ion => 2 CDP-DG(18:1(9Z)/19:0cycv8c) + Carbon dioxide (PW_R005213)
2 DG(19:0cycv8c/15:0cyclo/0:0) + Cytidine triphosphate + Hydrogen ion => 2 CDP-DG(19:0cycv8c/15:0cyclo) + Pyrophosphate (PW_R005220)
DG(19:0cycv8c/14:0/0:0) + Cytidine triphosphate + Hydrogen ion => CDP-DG(19:0cycv8c/14:0) + Pyrophosphate (PW_R005225)
DG(19:0cycv8c/16:0/0:0) + Cytidine triphosphate + Hydrogen ion => CDP-DG(19:0cycv8c/16:0) + Pyrophosphate (PW_R005230)
DG(14:0/16:0/0:0) + Cytidine triphosphate + Hydrogen ion => CDP-DG(14:0/16:0) + Pyrophosphate (PW_R005234)
2 DG(19:0cycv8c/16:0/0:0) + Cytidine triphosphate + Hydrogen ion => 2 CDP-DG(19:0cycv8c/16:0) + Pyrophosphate (PW_R005238)
Water + S-Lactoylglutathione => Glutathione + Hydrogen ion + D-Lactic acid (R01736; PMID 21988831)
DG(17:0cycw7c/19:0cycv8c/0:0) + Cytidine triphosphate + Hydrogen ion => CDP-DG(17:0cycw7c/19:0cycv8c) + Pyrophosphate (PW_R005242)
DG(19:0cycv8c/16:1(9Z)/0:0) + Cytidine triphosphate + Hydrogen ion => CDP-DG(19:0cycv8c/16:1(9Z)) + Pyrophosphate (PW_R005245)
2 DG(19:0cycv8c/16:1(9Z)/0:0) + Cytidine triphosphate + Hydrogen ion => 2 CDP-DG(19:0cycv8c/16:1(9Z)) + Pyrophosphate (PW_R005249)
DG(17:0cycw7c/16:1(9Z)/0:0) + Cytidine triphosphate + Hydrogen ion => CDP-DG(17:0cycw7c/16:1(9Z)) + Pyrophosphate (PW_R005252)
DG(19:0cycv8c/17:0cycw7c/0:0) + Cytidine triphosphate + Hydrogen ion => CDP-DG(19:0cycv8c/17:0cycw7c) + Pyrophosphate (PW_R005255)
2 DG(14:0/17:0cycw7c/0:0) + Cytidine triphosphate + Hydrogen ion => 2 CDP-DG(14:0/17:0cycw7c) + Pyrophosphate (PW_R005258)
2 DG(19:0cycv8c/18:1(9Z)/0:0) + Cytidine triphosphate + Hydrogen ion => 2 CDP-DG(19:0cycv8c/18:1(9Z)) + Pyrophosphate (PW_R005263)
DG(19:0cycv8c/19:0cycv8c/0:0) + Cytidine triphosphate + Hydrogen ion => CDP-DG(19:0cycv8c/19:0cycv8c) + Pyrophosphate (PW_R005268)
2 DG(14:0/16:0/0:0) + Cytidine triphosphate + Hydrogen ion => 2 CDP-DG(14:0/16:0) + Pyrophosphate (PW_R005271)
2 DG(19:0cycv8c/14:0/0:0) + Cytidine triphosphate + Hydrogen ion => 2 CDP-DG(19:0cycv8c/14:0) + Pyrophosphate (PW_R005274)
CDP-DG(16:0/14:0) + L-Serine => Cytidine monophosphate + Hydrogen ion + PS(16:0/14:0) (PW_R003174)
CDP-DG(16:0/16:0) + L-Serine => Hydrogen ion + Cytidine monophosphate + PS(16:0/16:0) (PW_R003177)
L-Serine + CDP-DG(16:0/16:1(9Z)) => Cytidine monophosphate + Hydrogen ion + PS(16:0/16:1(9Z)) (PW_R003180)
CDP-DG(16:0/18:1(11Z)) + L-Serine => Hydrogen ion + Cytidine monophosphate + PS(16:0/18:1(11Z)) (PW_R003185)
CDP-DG(16:1(9Z)/14:0) + L-Serine => Hydrogen ion + Cytidine monophosphate + PS(16:1(9Z)/14:0) (PW_R003190)
L-Serine + CDP-DG(16:1(9Z)/16:0) => Hydrogen ion + Cytidine monophosphate + PS(16:1(9Z)/16:0) (PW_R003193)
Hydrogen ion + PS(17:0/19:0) => Carbon dioxide + PE(17:0/19:0) (PW_R003206)
CDP-DG(18:1(11Z)/16:0) + L-Serine => Cytidine monophosphate + Hydrogen ion + PS(18:1(11Z)/16:0) (PW_R003210)
Hydrogen ion + PS(19:0/17:0) => Carbon dioxide + PE(19:0/17:0) (PW_R003222)
FAD + Octanoyl-CoA <=> FADH2 + (2E)-Octenoyl-CoA (R03777; PMID 21988831)
L-Serine + CDP-1,2-Dioctadecanoylglycerol => Hydrogen ion + Cytidine monophosphate + PS(18:0/18:0) (PW_R003740)
L-Serine + CDP-DG(18:1(11Z)/22:6(4Z,7Z,10Z,13Z,16Z,19Z)) => Hydrogen ion + Cytidine monophosphate + PS(22:6(4Z,7Z,10Z,13Z,16Z,19Z)/18:2(9Z,12Z)) (PW_R003811)
L-Serine + CDP-DG(19:1(9Z)/18:1(9Z)) => Hydrogen ion + Cytidine monophosphate + PS(19:iso/18:1(9Z)) (PW_R003820)
CDP-DG(18:1(9Z)/18:0) + L-Serine => Hydrogen ion + Cytidine monophosphate + PS(18:1(9Z)/18:0) (PW_R003830)
CDP-DG(19:1(9Z)/18:1(9Z)) + L-Serine => PS(16:0/18:0) + Cytidine monophosphate + Hydrogen ion (PW_R004083)
CDP-DG(19:1(9Z)/18:1(9Z)) + L-Serine => PS(17:0/14:0) + Cytidine monophosphate + Hydrogen ion (PW_R004115)
CDP-DG(19:1(9Z)/18:1(9Z)) + L-Serine => PS(17:0/16:0) + Cytidine monophosphate + Hydrogen ion (PW_R004127)
CDP-DG(19:1(9Z)/18:1(9Z)) + L-Serine => PS(19:0/16:0) + Cytidine monophosphate + Hydrogen ion (PW_R004169)
CDP-DG(19:1(9Z)/18:1(9Z)) + L-Serine => Cytidine monophosphate + Hydrogen ion + PS(19:0/17:0) (PW_R004209)
CDP-DG(16:0/10:0) + L-Serine => PS(16:0/10:0(3-OH)) + Cytidine monophosphate + Hydrogen ion (PW_R004684)
FAD + Palmityl-CoA <=> FADH2 + (2E)-Hexadecenoyl-CoA (R01279; PMID 21988831)
CDP-DG(16:0/12:0) + L-Serine => PS(16:0/12:0(3-OH)) + Cytidine monophosphate + Hydrogen ion (PW_R004688)
CDP-DG(16:0/18:0) + L-Serine => PS(16:0/18:0) + Cytidine monophosphate + Hydrogen ion (PW_R004693)
CDP-DG(16:1(9Z)/10:0) + L-Serine => PS(16:1(9Z)/10:0(3-OH)) + Cytidine monophosphate + Hydrogen ion (PW_R004701)
CDP-DG(16:1(9Z)/12:0) + L-Serine => PS(16:1(9Z)/12:0(3-OH)) + Cytidine monophosphate + Hydrogen ion (PW_R004705)
CDP-DG(16:1(9Z)/18:0) + L-Serine => PS(16:1(9Z)/18:0) + Cytidine monophosphate + Hydrogen ion (PW_R004709)
CDP-DG(16:1(9Z)/18:1(9Z)) + L-Serine => PS(16:1(9Z)/18:1(9Z)) + Cytidine monophosphate + Hydrogen ion (PW_R004712)
CDP-DG(18:0/14:0) + L-Serine => PS(18:0/14:0) + Cytidine monophosphate + Hydrogen ion (PW_R004720)
CDP-DG(18:0/16:0) + L-Serine => PS(18:0/16:0) + Cytidine monophosphate + Hydrogen ion (PW_R004726)
CDP-DG(18:0/16:1(9Z)) + L-Serine => PS(18:0/16:1(9Z)) + Cytidine monophosphate + Hydrogen ion (PW_R004730)
CDP-DG(18:0/18:0) + L-Serine => PS(18:0/18:0) + Cytidine monophosphate + Hydrogen ion (PW_R004734)
FAD + Tetradecanoyl-CoA <=> FADH2 + (2E)-Tetradecenoyl-CoA (R03990; PMID 21988831)
CDP-DG(18:0/18:1(9Z)) + L-Serine => PS(18:0/18:1(9Z)) + Cytidine monophosphate + Hydrogen ion (PW_R004737)
CDP-DG(18:1(9Z)/10:0) + L-Serine => PS(18:1(9Z)/10:0(3-OH)) + Cytidine monophosphate + Hydrogen ion (PW_R004742)
CDP-DG(18:1(9Z)/14:0) + L-Serine => PS(18:1(9Z)/14:0) + Cytidine monophosphate + Hydrogen ion (PW_R004747)
CDP-DG(18:1(9Z)/16:0) + L-Serine => PS(18:1(9Z)/16:0) + Cytidine monophosphate + Hydrogen ion (PW_R004751)
CDP-DG(18:1(9Z)/16:1(9Z)) + L-Serine => PS(18:1(9Z)/16:1(9Z)) + Cytidine monophosphate + Hydrogen ion (PW_R004754)
CDP-DG(16:1(9Z)/19:1(9Z)) + L-Serine => PS(16:1(9Z)/19:iso) + Cytidine monophosphate + Hydrogen ion (PW_R004772)
CDP-DG(19:1(9Z)/10:0) + L-Serine => PS(19:iso/10:0) + Cytidine monophosphate + Hydrogen ion (PW_R004773)
CDP-DG(16:0/19:1(9Z)) + L-Serine => PS(16:0/19:iso) + Cytidine monophosphate + Hydrogen ion (PW_R004775)
CDP-DG(19:1(9Z)/15:0) + L-Serine => PS(19:iso/15:0) + Cytidine monophosphate + Hydrogen ion (PW_R004777)
CDP-DG(18:1(9Z)/12:0) + L-Serine => PS(18:1(9Z)/12:0(3-OH)) + Cytidine monophosphate + Hydrogen ion (PW_R004779)
FAD + Hexanoyl-CoA <=> FADH2 + trans-2-Hexenoyl-CoA (R04751; PMID 21988831)